L-methionine biosynthesis via de novo pathway in Bacillus thuringiensis subsp. konkukian (strain 97-27)

Class: Amino-acid biosynthesis

Sub-pathway: L-methionine from L-homocysteine (MetE route)
Step 1 of 1: 5-methyltetrahydropteroyltriglutamate--homocysteine methyltransferase, gene metE (BT9727_3744), UniProt Q6HEG3, EC 2.1.1.14
  5-methyltetrahydropteroyltri-L-glutamate + L-homocysteine = tetrahydropteroyltri-L-glutamate + L-methionine [RHEA:21196]
  Cofactors: Zn(2+)
  Evidence for the pathway: by sequence model

Sub-pathway: O-acetyl-L-homoserine from L-homoserine
Step 1 of 1: Homoserine O-acetyltransferase, gene metAA (BT9727_5086), UniProt Q6HAN0, EC 2.3.1.31
  L-homoserine + acetyl-CoA = O-acetyl-L-homoserine + CoA [RHEA:13701]
  Location: Cytoplasm
  Evidence for the pathway: by sequence model
